A KEGG ortholog group

## Functional classification
- KEGG Orthology (KO) > Brite Hierarchies > Protein families: metabolism > Glycosyltransferases
- Glycosyltransferases > Polysaccharide > Structural polysaccharide

This ortholog is probable galacturonosyltransferase-like 1.
KEGG ortholog K20893
Symbol: PARVUS, GLZ1, GATL1
EC: 2.4.1.-

## Genes in model organisms
- Arabidopsis thaliana (thale cress): PARVUS
- Oryza sativa japonica (Japanese rice): 4333715

## Cross-references
- CAZy: GT8

## References
- Lee C et al. The PARVUS gene is expressed in cells undergoing secondary wall thickening and is essential for glucuronoxylan biosynthesis. Plant Cell Physiol 48:1659-72 (2007) PMID:17991630
